Pathway figure: How PBLD regulates NFKB signaling pathway in the pathogenesis of UC
Paper: Epithelial PBLD attenuates intestinal inflammatory response and improves intestinal barrier function by inhibiting NF-κB signaling. Shengbo Chen, et al. Cell Death Dis. 2021 Jun;12(6):563. PMC8166876, F8

Caption: In response to microbial stimuli or cytokines, NF-κB is activated in intestinal epithelial cells (IECs), which may impair epithelial barrier function and increase chemokine and cytokine production, resulting in the infiltration of more immune cells. When external stimuli persist, the recruited immune cells may produce more cytokines, leading to uncontrolled inflammation. PBLD may interact with IKKα and IKKβ to prevent excessive inflammatory responses in IECs, thus attenuating intestinal mucosal inflammation and improving epithelial barrier function.
